# CAZyme families acting on xyloglucan;beta-mannan;beta-glucan

Family to substrate map curated by dbCAN from CAZy.

CBM76: Modules of approx. 170 residues appended to GH44 enzymes. So far found exclusively in Ruminococci. Broad specificity binding to beta-glucans demontsrated for the R. flavefaciens module, which binds xyloglucan, glucomannan, and barley beta-glucan.; acts on xyloglucan, glucomannan, and barley beta-glucan